Regulator: INO80 complex
Type: complex
Organism: Homo sapiens
Identifier: SIGNOR-C498
Members: ACTL6A, TFPT, YY1, INO80D, NFRKB, INO80C, INO80E, MCRS1, INO80B, ACTR8, ACTR5, INO80, RUVBL2, RUVBL1, UCHL5

Targets:
1. INO80 complex (complex) up-regulates DNA_replication (phenotype) (indirect). PMID 25016522